Operon: thiI
Organism: Escherichia coli K-12 MG1655
Source: RegulonDB 14.5
Location: 441549-442997, forward strand
Promoter sequences: the transcription start is the capital letter

Genes in order:
1. thiI (b0423): tRNA uridine 4-sulfurtransferase

Transcription units:
- thiI, from promoter thiIp, start -81 from thiI, sequence ataacgcgcaatggtaaggtgatgtgcacagcaaagcgatgttagtggtatacttccgcgCctggatgcagccgcaggtgt. Weak evidence.
